BAK5=DELAYED rectifier potassium channel KV1.5 homolog (UniProt Q9TS07, BMDBP02662)

Organism: Bos taurus
Type: enzyme
General function: Inorganic ion transport and metabolism

Associated metabolites
Potassium